Indole + Oxygen + NADPH + H+ <=> Indoxyl + H2O + NADP+
KEGG reaction R02339

Equation:
Indole + Oxygen + NADPH + H+ <=> Indoxyl + H2O + NADP+

Compounds:
H2O (C00001, H2O)
NADPH (C00005, C21H30N7O17P3)
NADP+ (C00006, C21H29N7O17P3)
Oxygen (C00007, O2)
H+ (C00080, H)
Indole (C00463, C8H7N)
Indoxyl (C05658, C8H7NO)

Substrate-product pairs:
Indole / Indoxyl (RC00046)

Pathways:
Tryptophan metabolism (map00380)

Enzymes:
(EC 1.14.16.-)
